Organism: Pseudomonas aeruginosa PAO1
Source: Abasy Atlas

Activated targets (2):
- PA5159, multidrug resistance protein: strong evidence
- PA5160, drug efflux transporter: strong evidence

Repressed targets (3):
- mexB (PA0426), resistance-nodulation-cell division (RND) multidrug efflux transporter MexB: strong evidence
- oprM (PA0427), multidrug ABC transporter: strong evidence
- mexA (PA0425), resistance-nodulation-cell division (RND) multidrug efflux membrane fusion protein MexA: strong evidence

Regulon: PA2100 regulon
Regulator gene: transcriptional regulator
